Type: protein
Organism: Homo sapiens

Targets:
1. [this protein] down-regulates the activity of PBX1 by binding. PMID 24488098
2. [this protein] down-regulates the activity of PBX2 by binding. PMID 24488098

Regulator: PBXIP1
Identifier: Q96AQ6
Protein name: Pre-B-cell leukemia transcription factor-interacting protein 1